A mathematical model

Component wal_environment
  values: C_m = 1 microF per cm2, gam = 4.8, R_a = 150 ohm cm2, tsi = 1e-06 centi metre, tsi2 = 0.0025 centi metre, tsi3 = 0.0005 centi metre, FF = 96485 C per mol, tau_K = 350 millisecond, tau_Na = 350 millisecond, f_T = 0.0032, tau_K2 = 21875 millisecond, tau_Na2 = 21875 millisecond, I_K_rest = 1.02 microA per cm2, I_Na_rest = -1.29 microA per cm2, alpha_h_bar = 0.0081 per millisecond, alpha_m_bar = 0.288 per millisecond per millivolt, alpha_n_bar = 0.0131 per millisecond per millivolt, beta_h_bar = 4.38 per millisecond, beta_m_bar = 1.38 per millisecond, beta_n_bar = 0.067 per millisecond, V_m = -46 millivolt, V_n = -40 millivolt, V_h = -45 millivolt, V_a = 70 millivolt, V_S_inf = -78 millivolt, V_h_K_inf = -40 millivolt, A_a = 150 millivolt, A_S_inf = 5.8 millivolt, A_h_K_inf = 7.5 millivolt, K_alpha_h = 14.7 millivolt, K_beta_h = 9 millivolt, K_alpha_m = 10 millivolt, K_alpha_n = 7 millivolt, K_beta_m = 18 millivolt, K_beta_n = 40 millivolt, RR = 8314.41 milliJ per degreeK per mol, TT = 293 degreeK, g_Cl_bar = 19.65 milliS per cm2, g_K_bar = 64.8 milliS per cm2, g_Na_bar = 804 milliS per cm2, G_K = 11.1 milliS per cm2, del = 0.4, K_K = 950 milliM2, K_S = 1 milliM2, K_m_K = 1 milliM, K_m_Na = 13 milliM, S_i = 10 milliM, J_NaK_bar = 0.00175 micro mol per cm2 per second, V_tau = 90 millivolt, vS = -79.0006 millivolt, vT = -79.0006 millivolt, K_t = 10.5759 milliM, K_i = 150.69 milliM, K_e = 6.87573 milliM, Na_i = 9.75389 milliM, Na_t = 142.892 milliM, Na_e = 147.572 milliM, eta_Cl = 0.1, eta_IR = 1, eta_DR = 0.45, eta_Na = 0.1, eta_NaK = 0.1, stim_start = 0 millisecond, stim_end = 0 millisecond, stim_period = 10000 millisecond, stim_duration = 0.5 millisecond, stim_amplitude = 150 microA per cm2, theta = 1, tau_K3 = 4000 millisecond
  K_b = {2 if time >= 20000 and time <= 60000; otherwise 5}
  I_T = 1000 / 1 * (vS - vT) / R_a
  d(vS)/dtime = (-(I_ionic_s + I_T)) / C_m
  d(vT)/dtime = (-(I_ionic_t - I_T / gam)) / C_m
  I_ionic_s = I_Cl + I_IR + I_DR + I_Na + I_NaK + theta * (I_Ca + I_bCa + I_NaCa + I_pCa) + -I_HH
  I_ionic_t = I_Cl_t + I_IR_t + I_DR_t + I_Na_t + I_NaK_t + I_Ca_t + I_bCa_t + I_NaCa_t + I_pCa_t
  d(K_i)/dtime = 1 * ((-f_T) * (I_IR_t + I_DR_t + I_K_rest + (-2) * I_NaK_t) / (1000 / 1 * FF * tsi) - (I_IR + I_DR + I_K_rest + (-2) * I_NaK) / (1000 / 1 * FF * tsi2))
  d(K_t)/dtime = 1 * ((I_IR_t + I_DR_t + I_K_rest + (-2) * I_NaK_t) / (1000 / 1 * FF * tsi) - (K_t - K_e) / tau_K)
  d(K_e)/dtime = 1 * ((I_IR + I_DR + I_K_rest + (-2) * I_NaK) / (1000 / 1 * FF * tsi3) + (K_t - K_e) / tau_K2 + (K_b - K_e) / tau_K3)
  d(Na_i)/dtime = (-f_T) * (I_Na_t + I_Na_rest + 3 * I_NaK_t) / (1000 / 1 * FF * tsi) - (I_Na + I_Na_rest + 3 * I_NaK) / (1000 / 1 * FF * tsi2)
  d(Na_t)/dtime = (I_Na_t + I_Na_rest + 3 * I_NaK_t) / (1000 / 1 * FF * tsi) - (Na_t - Na_e) / tau_Na
  d(Na_e)/dtime = (I_Na + I_Na_rest + 3 * I_NaK) / (1000 / 1 * FF * tsi3) + (Na_t - Na_e) / tau_Na2
  E_K = RR * TT / FF * ln(K_e / K_i)
  E_K_t = RR * TT / FF * ln(K_t / K_i)
  Cl_i = 156.5 / (5 + exp((-FF) * E_K / (RR * TT)))
  Cl_o = 156.5 - 5 * Cl_i
  Cl_i_t = 156.5 / (5 + exp((-FF) * E_K_t / (RR * TT)))
  Cl_o_t = 156.5 - 5 * Cl_i_t
  J_K = vS * (K_i - K_e * exp((-1) * FF * vS / (RR * TT))) / (1 - exp((-1) * FF * vS / (RR * TT)))
  J_K_t = vT * (K_i - K_t * exp((-1) * FF * vT / (RR * TT))) / (1 - exp((-1) * FF * vT / (RR * TT)))
  I_HH = {stim_amplitude if time >= stim_start and time <= stim_end and time - stim_start - floor((time - stim_start) / stim_period) * stim_period <= stim_duration; otherwise 0}
Component sarco_Cl_channel
  a = 1 / (1 + exp((vS - V_a) / A_a))
  J_Cl = vS * (Cl_i - Cl_o * exp(FF * vS / (RR * TT))) / (1 - exp(FF * vS / (RR * TT)))
  g_Cl = g_Cl_bar * a^4
  I_Cl = g_Cl * J_Cl / 45
Component sarco_IR_channel
  K_R = K_e * exp((-del) * E_K * FF / (RR * TT))
  g_IR_bar = G_K * K_R^2 / (K_K + K_R^2)
  y = 1 - (1 + K_S * (1 + K_R^2 / K_K) / (S_i^2 * exp(2 * (1 - del) * vS * FF / (RR * TT))))^(-1)
  g_IR = g_IR_bar * y
  Piecewise_Val = {1 if J_K > 0; otherwise 0}
  I_IR = g_IR * Piecewise_Val * J_K / 50
Component sarco_DR_channel
  values: n = 0.0108657, h_K = 0.993341
  alpha_n = alpha_n_bar * (vS - V_n) / (1 - exp((-(vS - V_n)) / K_alpha_n))
  beta_n = beta_n_bar * exp((-(vS - V_n)) / K_beta_n)
  h_K_inf = 1 / (1 + exp((vS - V_h_K_inf) / A_h_K_inf))
  tau_h_K = 1000 * exp((-(vS + 40)) / 25.75)
  d(n)/dtime = alpha_n * (1 - n) - beta_n * n
  d(h_K)/dtime = (h_K_inf - h_K) / tau_h_K
  g_DR = g_K_bar * n^4 * h_K
  I_DR = g_DR * J_K / 50
Component sarco_Na_channel
  values: m = 0.0404575, h = 0.455242, S = 0.540748
  alpha_h = alpha_h_bar * exp((-(vS - V_h)) / K_alpha_h)
  beta_h = beta_h_bar / (1 + exp((-(vS - V_h)) / K_beta_h))
  alpha_m = alpha_m_bar * (vS - V_m) / (1 - exp((-(vS - V_m)) / K_alpha_m))
  beta_m = beta_m_bar * exp((-(vS - V_m)) / K_beta_m)
  S_inf = 1 / (1 + exp((vS - V_S_inf) / A_S_inf))
  tau_S = 8571 / (0.2 + 5.65 * ((vS + V_tau) / 100)^2)
  J_Na = vS * (Na_i - Na_e * exp((-1) * FF * vS / (RR * TT))) / (1 - exp((-1) * FF * vS / (RR * TT)))
  d(m)/dtime = alpha_m * (1 - m) - beta_m * m
  d(h)/dtime = alpha_h * (1 - h) - beta_h * h
  d(S)/dtime = (S_inf - S) / tau_S
  g_Na = g_Na_bar * m^3 * h * S
  I_Na = g_Na * J_Na / 75
Component sarco_NaK_channel
  sig = 1 / 7 * (exp(Na_e / 67.3) - 1)
  f1 = (1 + 0.12 * exp((-0.1) * vS * FF / (RR * TT)) + 0.04 * sig * exp((-vS) * FF / (RR * TT)))^(-1)
  I_NaK_bar = FF * J_NaK_bar / ((1 + K_m_K / K_e)^2 * (1 + K_m_Na / Na_i)^3)
  I_NaK = I_NaK_bar * f1
Component sarco_Ca_channel
  values: g_Ca0 = 0.05 milliS per cm2, E_Ca = 50 millivolt, d = 0.00804834, S = 70 millivolt
  d_infinity = 1 / (1 + exp((-24.6 - vS) / 11.3))
  tau_d = 80 * 1 / cosh((-0.031) * (vS + 37.1))
  alpha_d = d_infinity / tau_d
  beta_d = (1 - d_infinity) / tau_d
  d(d)/dtime = alpha_d * (1 - d) - beta_d * d
  f_inf = 1 / (1 + exp((vS + S) / 7))
  g_Ca = 1.25 * g_Ca0 * vS * 1 / (exp(0.117 * vS) - 1)
  I_Ca = g_Ca * d^2 * f_inf * (vS - E_Ca)
Component sarco_Ca_background
  values: g_bca = 0 milliS per cm2
  I_bCa = g_bca * (vS - E_Ca)
Component sarco_Na_Ca_exchanger
  values: k_NaCa = 1e-05 microA per cm2, n_NaCa = 3, d_NaCa = 0, gamma = 0.2, Ca_o = 2 milliM
  I_NaCa = k_NaCa * (exp(gamma * (n_NaCa - 2) * vS * FF / (RR * TT)) * Na_i^n_NaCa * Ca_o - exp((gamma - 1) * (n_NaCa - 2) * vS * FF / (RR * TT)) * Na_e^n_NaCa * Ca_2 / 1000) / ((1 + d_NaCa * (Ca_2 / 1000 * Na_e^n_NaCa + Ca_o * Na_i^n_NaCa)) * (1 + Ca_2 / (1000 * 0.0069)))
Component sarco_Ca_pump
  values: i_CaP_max = 0.009509 microA per cm2, k_CaP = 0.0002 milliM
  I_pCa = i_CaP_max * Ca_2 / 1000 / (Ca_2 / 1000 + k_CaP)
Component t_Cl_channel
  a_t = 1 / (1 + exp((vT - V_a) / A_a))
  J_Cl_t = vT * (Cl_i_t - Cl_o_t * exp(FF * vT / (RR * TT))) / (1 - exp(FF * vT / (RR * TT)))
  g_Cl_t = g_Cl_bar * a_t^4
  I_Cl_t = 0 * eta_Cl * g_Cl_t * J_Cl_t / 45
Component t_IR_channel
  K_R_t = K_t * exp((-del) * E_K_t * FF / (RR * TT))
  g_IR_bar_t = G_K * K_R_t^2 / (K_K + K_R_t^2)
  y_t = 1 - (1 + K_S * (1 + K_R_t^2 / K_K) / (S_i^2 * exp(2 * (1 - del) * vT * FF / (RR * TT))))^(-1)
  g_IR_t = g_IR_bar_t * y_t
  I_IR_t = 0 * eta_IR * g_IR_t * J_K_t / 50
Component t_DR_channel
  values: n_t = 0.0108657, h_K_t = 0.994514
  alpha_n_t = alpha_n_bar * (vT - V_n) / (1 - exp((-(vT - V_n)) / K_alpha_n))
  beta_n_t = beta_n_bar * exp((-(vT - V_n)) / K_beta_n)
  h_K_inf_t = 1 / (1 + exp((vT - V_h_K_inf) / A_h_K_inf))
  tau_h_K_t = 1 * exp((-(vT + 40)) / 25.75)
  d(n_t)/dtime = alpha_n_t * (1 - n_t) - beta_n_t * n_t
  d(h_K_t)/dtime = (h_K_inf_t - h_K_t) / tau_h_K_t
  g_DR_t = g_K_bar * n_t^4 * h_K_t
  I_DR_t = 0 * eta_DR * g_DR_t * J_K_t / 50
Component t_Na_channel
  values: m_t = 0.0404575, h_t = 0.455242, S_t = 0.541026
  alpha_h_t = alpha_h_bar * exp((-(vT - V_h)) / K_alpha_h)
  beta_h_t = beta_h_bar / (1 + exp((-(vT - V_h)) / K_beta_h))
  alpha_m_t = alpha_m_bar * (vT - V_m) / (1 - exp((-(vT - V_m)) / K_alpha_m))
  beta_m_t = beta_m_bar * exp((-(vT - V_m)) / K_beta_m)
  S_inf_t = 1 / (1 + exp((vT - V_S_inf) / A_S_inf))
  tau_S_t = 8571 / (0.2 + 5.65 * ((vT + V_tau) / 100)^2)
  J_Na_t = vT * (Na_i - Na_t * exp((-1) * FF * vT / (RR * TT))) / (1 - exp((-1) * FF * vT / (RR * TT)))
  d(m_t)/dtime = alpha_m_t * (1 - m_t) - beta_m_t * m_t
  d(h_t)/dtime = alpha_h_t * (1 - h_t) - beta_h_t * h_t
  d(S_t)/dtime = (S_inf_t - S_t) / tau_S_t
  g_Na_t = g_Na_bar * m_t^3 * h_t * S_t
  I_Na_t = 0 * eta_Na * g_Na_t * J_Na_t / 75
Component t_NaK_channel
  sig_t = 1 / 7 * (exp(Na_t / 67.3) - 1)
  f1_t = (1 + 0.12 * exp((-0.1) * vT * FF / (RR * TT)) + 0.04 * sig_t * exp((-vT) * FF / (RR * TT)))^(-1)
  I_NaK_bar_t = FF * J_NaK_bar / ((1 + K_m_K / K_t)^2 * (1 + K_m_Na / Na_i)^3)
  I_NaK_t = 0 * eta_NaK * I_NaK_bar_t * f1_t
Component t_Ca_channel
  values: g_Ca0_t = 0.05 milliS per cm2, E_Ca = 50 millivolt, d_t = 0.00804834
  d_t_infinity = 1 / (1 + exp((-24.6 - vT) / 11.3))
  tau_d_t = 80 * 1 / cosh((-0.031) * (vT + 37.1))
  alpha_d_t = d_t_infinity / tau_d_t
  beta_d_t = (1 - d_t_infinity) / tau_d_t
  d(d_t)/dtime = alpha_d_t * (1 - d_t) - beta_d_t * d_t
  g_Ca_t = g_Ca0_t * vT * 1 / (exp(0.117 * vT) - 1)
  I_Ca_t = 0 * g_Ca_t * d_t^2 * (vT - E_Ca)
Component t_Ca_background
  values: g_bca_t = 0.00025 milliS per cm2
  I_bCa_t = 0 * g_bca_t * (vT - E_Ca)
Component t_Na_Ca_exchanger
  values: k_NaCa = 1e-05 microA per cm2, n_NaCa = 3, d_NaCa = 0, gamma = 0.2, Ca_o = 2 milliM
  I_NaCa_t = 0 * k_NaCa * (exp(gamma * (n_NaCa - 2) * vT * FF / (RR * TT)) * Na_i^n_NaCa * Ca_o - exp((gamma - 1) * (n_NaCa - 2) * vT * FF / (RR * TT)) * Na_e^n_NaCa * Ca_1 / 1000) / ((1 + d_NaCa * (Ca_1 / 1000 * Na_e^n_NaCa + Ca_o * Na_i^n_NaCa)) * (1 + Ca_1 / (1000 * 0.0069)))
Component t_Ca_pump
  values: i_CaP_max = 0.009509 microA per cm2, k_CaP = 0.0002 milliM
  I_pCa_t = 0 * i_CaP_max * Ca_1 / 1000 / (Ca_1 / 1000 + k_CaP)
Component sternrios
  values: O_0 = 1.7247e-06, O_1 = 6.50397e-06, O_2 = 9.19759e-06, O_3 = 5.78079e-06, O_4 = 1.36248e-06, k_L = 0.002 per millisecond, k_Lm = 1000 per millisecond, f = 0.2, alpha1 = 0.2 per millisecond, K = 4.5 millivolt, Vbar = -20 millivolt, C_0 = 0.862351, C_1 = 0.130079, C_2 = 0.00735807, C_3 = 0.000184985, C_4 = 1.74398e-06
  k_C = 0.5 * alpha1 * exp((vT - Vbar) / (8 * K))
  k_Cm = 0.5 * alpha1 * exp((Vbar - vT) / (8 * K))
  d(C_0)/dtime = (-k_L) * C_0 + k_Lm * O_0 + (-4) * k_C * C_0 + k_Cm * C_1
  d(O_0)/dtime = k_L * C_0 + (-k_Lm) * O_0 + (-4) * k_C * O_0 / f + f * k_Cm * O_1
  d(C_1)/dtime = 4 * k_C * C_0 + (-k_Cm) * C_1 + (-k_L) * C_1 / f + f * k_Lm * O_1 + (-3) * k_C * C_1 + 2 * k_Cm * C_2
  d(O_1)/dtime = k_L * C_1 / f + (-k_Lm) * f * O_1 + 4 * k_C * O_0 / f + (-f) * k_Cm * O_1 + (-3) * k_C * O_1 / f + 2 * f * k_Cm * O_2
  d(C_2)/dtime = 3 * k_C * C_1 + (-2) * k_Cm * C_2 + (-k_L) * C_2 / f^2 + f^2 * k_Lm * O_2 + (-2) * k_C * C_2 + 3 * k_Cm * C_3
  d(O_2)/dtime = 3 * k_C * O_1 / f + (-2) * f * k_Cm * O_2 + k_L * C_2 / f^2 + (-k_Lm) * f^2 * O_2 + (-2) * k_C * O_2 / f + 3 * f * k_Cm * O_3
  d(C_3)/dtime = 2 * k_C * C_2 + (-3) * k_Cm * C_3 + (-k_L) * C_3 / f^3 + k_Lm * f^3 * O_3 + (-k_C) * C_3 + 4 * k_Cm * C_4
  d(O_3)/dtime = k_L * C_3 / f^3 + (-k_Lm) * f^3 * O_3 + 2 * k_C * O_2 / f + (-3) * k_Cm * f * O_3 + (-k_C) * O_3 / f + 4 * f * k_Cm * O_4
  d(C_4)/dtime = k_C * C_3 + (-4) * k_Cm * C_4 + (-k_L) * C_4 / f^4 + k_Lm * f^4 * O_4
  d(O_4)/dtime = k_C * O_3 / f + (-4) * f * k_Cm * O_4 + k_L * C_4 / f^4 + (-k_Lm) * f^4 * O_4
Component razumova
  values: nu_SR = 4.875 micromolar per millisecond micrometre3, K_SR = 1 micromolar, L_e = 2e-05 micrometre3 per millisecond, tau_R = 0.75 micrometre3 per millisecond, tau_SR_R = 0.75 micrometre3 per millisecond, L_x = 1.1 micrometre, R_R = 0.5 micrometre, SR_fract = 0.05, k_T_on = 0.04425 per micromolar per millisecond, k_T_off = 0.115 per millisecond, T_tot = 140 micromolar, k_P_on = 0.0417 per micromolar per millisecond, k_P_off = 0.0005 per millisecond, P_tot = 1500 micromolar, k_Mg_on = 3.3e-05 per micromolar per millisecond, k_Mg_off = 0.003 per millisecond, k_Cs_on = 4e-06 per micromolar per millisecond, k_Cs_off = 0.005 per millisecond, Cs_tot = 31000 micromolar, k_CATP_on = 0.15 per micromolar per millisecond, k_CATP_off = 30 per millisecond, k_MATP_on = 0.0015 per micromolar per millisecond, k_MATP_off = 0.15 per millisecond, tau_ATP = 0.375 micrometre3 per millisecond, tau_Mg = 1.5 micrometre3 per millisecond, k_0_on = 0 per millisecond, k_0_off = 0.15 per millisecond, k_Ca_on = 0.15 per millisecond, k_Ca_off = 0.05 per millisecond, f_o = 1.5 per millisecond, f_p = 15 per millisecond, h_o = 0.24 per millisecond, h_p = 0.18 per millisecond, g_o = 0.12 per millisecond, b_p = 2.867e-05 per millisecond, k_p = 3.62e-06 micrometre3 per millisecond, A_p = 1 per milliM3 per millisecond, B_p = 0.0001 per milliM2 per millisecond, PP = 6 milliM2, Ca_1 = 0.313818 micromolar, Ca_SR1 = 201.459 micromolar, Ca_2 = 0.0717221 micromolar, Ca_SR2 = 201.889 micromolar, Ca_T_2 = 3.7354 micromolar, Ca_P1 = 1053.78 micromolar, Ca_P2 = 525.832 micromolar, Mg_P1 = 405.955 micromolar, Mg_P2 = 886.273 micromolar, Ca_Cs1 = 4302.68 micromolar, Ca_Cs2 = 4310.58 micromolar, Ca_ATP1 = 0.662944 micromolar, Ca_ATP2 = 0.287943 micromolar, Mg_ATP1 = 7212.85 micromolar, Mg_ATP2 = 7212.86 micromolar, ATP1 = 786.491 micromolar, ATP2 = 786.855 micromolar, Mg1 = 916.676 micromolar, Mg2 = 916.673 micromolar, Ca_CaT2 = 0.0540922 micromolar, D_0 = 0.0161081 micromolar, D_1 = 0.0214551 micromolar, D_2 = 0.0495875 micromolar, A_1 = 0.00492722 micromolar, A_2 = 0.00394178 micromolar, P = 0.0166815 milliM, P_SR = 0.0167117 milliM, P_C_SR = 4.74748e-320 milliM, i2 = 300 micrometre3 per millisecond
  V_o = 0.95 * L_x * pi * R_R^2
  V_1 = 0.01 * V_o
  V_2 = 0.99 * V_o
  V_SR = SR_fract * L_x * pi * R_R^2
  V_SR1 = 0.01 * V_SR
  V_SR2 = 0.99 * V_SR
  T_0 = T_tot + -Ca_T_2 + -Ca_CaT2 + -D_0 + -D_1 + -D_2 + -A_1 + -A_2
  d(Ca_1)/dtime = i2 * (O_0 + O_1 + O_2 + O_3 + O_4) * (Ca_SR1 - Ca_1) / V_1 - nu_SR * Ca_1 / (Ca_1 + K_SR) / V_1 + L_e * (Ca_SR1 - Ca_1) / V_1 + (-tau_R) * (Ca_1 - Ca_2) / V_1 + -(k_P_on * Ca_1 * (P_tot + -Ca_P1 + -Mg_P1) + (-k_P_off) * Ca_P1) + -(k_CATP_on * Ca_1 * ATP1 + (-k_CATP_off) * Ca_ATP1) + (I_Ca_t + I_bCa_t + I_pCa_t + (-2) * I_NaCa_t) / (FF * tsi)
  d(Ca_SR1)/dtime = (-i2) * (O_0 + O_1 + O_2 + O_3 + O_4) * (Ca_SR1 - Ca_1) / V_SR1 + nu_SR * Ca_1 / (Ca_1 + K_SR) / V_SR1 + (-L_e) * (Ca_SR1 - Ca_1) / V_SR1 + (-tau_SR_R) * (Ca_SR1 - Ca_SR2) / V_SR1 + -(k_Cs_on * Ca_SR1 * (Cs_tot - Ca_Cs1) + (-k_Cs_off) * Ca_Cs1)
  d(Ca_2)/dtime = (-nu_SR) * Ca_2 / (Ca_2 + K_SR) / V_2 + L_e * (Ca_SR2 + -Ca_2) / V_2 + tau_R * (Ca_1 - Ca_2) / V_2 + -(k_T_on * Ca_2 * T_0 + (-k_T_off) * Ca_T_2 + k_T_on * Ca_2 * Ca_T_2 + (-k_T_off) * Ca_CaT2 + k_T_on * Ca_2 * D_0 + (-k_T_off) * D_1 + k_T_on * Ca_2 * D_1 + (-k_T_off) * D_2) + -(k_P_on * Ca_2 * (P_tot + -Ca_P2 + -Mg_P2) + (-k_P_off) * Ca_P2) + -(k_CATP_on * Ca_2 * ATP2 + (-k_CATP_off) * Ca_ATP2) + (-f_T) * (I_Ca_t + I_bCa_t + I_pCa_t + (-2) * I_NaCa_t) / (FF * tsi) - (I_Ca + I_bCa + I_pCa + (-2) * I_NaCa) / (FF * tsi2)
  Piecewise_Val_1 = {1 if P_SR * 0.001 / 1 * Ca_SR2 - PP > 0; otherwise 0}
  Piecewise_Val_2 = {1 if PP - P_SR * 0.001 / 1 * Ca_SR2 > 0; otherwise 0}
  d(Ca_SR2)/dtime = nu_SR * Ca_2 / (Ca_2 + K_SR) / V_SR2 + (-L_e) * (Ca_SR2 + -Ca_2) / V_SR2 + tau_SR_R * (Ca_SR1 + -Ca_SR2) / V_SR2 + -(k_Cs_on * Ca_SR2 * (Cs_tot + -Ca_Cs2) + (-k_Cs_off) * Ca_Cs2) - 1000 / 1 * (A_p * (P_SR * 0.001 / 1 * Ca_SR2 - PP) * Piecewise_Val_1 * 0.001 / 1 * P_SR * Ca_SR2 - B_p * P_C_SR * (PP - P_SR * 0.001 / 1 * Ca_SR2) * Piecewise_Val_2)
  d(Ca_T_2)/dtime = k_T_on * Ca_2 * T_0 + (-k_T_off) * Ca_T_2 + (-k_T_on) * Ca_2 * Ca_T_2 + k_T_off * Ca_CaT2 + (-k_0_on) * Ca_T_2 + k_0_off * D_1
  d(Ca_P1)/dtime = k_P_on * Ca_1 * (P_tot + -Ca_P1 + -Mg_P1) + (-k_P_off) * Ca_P1
  d(Ca_P2)/dtime = k_P_on * Ca_2 * (P_tot + -Ca_P2 + -Mg_P2) + (-k_P_off) * Ca_P2
  d(Mg_P1)/dtime = k_Mg_on * (P_tot + -Ca_P1 + -Mg_P1) * Mg1 + (-k_Mg_off) * Mg_P1
  d(Mg_P2)/dtime = k_Mg_on * (P_tot + -Ca_P2 + -Mg_P2) * Mg2 + (-k_Mg_off) * Mg_P2
  d(Ca_Cs1)/dtime = k_Cs_on * Ca_SR1 * (Cs_tot + -Ca_Cs1) + (-k_Cs_off) * Ca_Cs1
  d(Ca_Cs2)/dtime = k_Cs_on * Ca_SR2 * (Cs_tot + -Ca_Cs2) + (-k_Cs_off) * Ca_Cs2
  d(Ca_ATP1)/dtime = k_CATP_on * Ca_1 * ATP1 + (-k_CATP_off) * Ca_ATP1 + (-tau_ATP) * (Ca_ATP1 + -Ca_ATP2) / V_1
  d(Ca_ATP2)/dtime = k_CATP_on * Ca_2 * ATP2 + (-k_CATP_off) * Ca_ATP2 + tau_ATP * (Ca_ATP1 + -Ca_ATP2) / V_2
  d(Mg_ATP1)/dtime = k_MATP_on * Mg1 * ATP1 + (-k_MATP_off) * Mg_ATP1 + (-tau_ATP) * (Mg_ATP1 + -Mg_ATP2) / V_1
  d(Mg_ATP2)/dtime = k_MATP_on * Mg2 * ATP2 + (-k_MATP_off) * Mg_ATP2 + tau_ATP * (Mg_ATP1 + -Mg_ATP2) / V_2
  d(ATP1)/dtime = -(k_CATP_on * Ca_1 * ATP1 + (-k_CATP_off) * Ca_ATP1) + -(k_MATP_on * Mg1 * ATP1 + (-k_MATP_off) * Mg_ATP1) + (-tau_ATP) * (ATP1 + -ATP2) / V_1
  d(ATP2)/dtime = -(k_CATP_on * Ca_2 * ATP2 + (-k_CATP_off) * Ca_ATP2) + -(k_MATP_on * Mg2 * ATP2 + (-k_MATP_off) * Mg_ATP2) + tau_ATP * (ATP1 + -ATP2) / V_2
  d(Mg1)/dtime = -(k_Mg_on * (P_tot + -Ca_P1 + -Mg_P1) * Mg1 + (-k_Mg_off) * Mg_P1) + -(k_MATP_on * Mg1 * ATP1 + (-k_MATP_off) * Mg_ATP1) + (-tau_Mg) * (Mg1 + -Mg2) / V_1
  d(Mg2)/dtime = -(k_Mg_on * (P_tot + -Ca_P2 + -Mg_P2) * Mg2 + (-k_Mg_off) * Mg_P2) + -(k_MATP_on * Mg2 * ATP2 + (-k_MATP_off) * Mg_ATP2) + tau_Mg * (Mg1 + -Mg2) / V_2
  d(Ca_CaT2)/dtime = k_T_on * Ca_2 * Ca_T_2 + (-k_T_off) * Ca_CaT2 + (-k_Ca_on) * Ca_CaT2 + k_Ca_off * D_2
  d(D_0)/dtime = (-k_T_on) * Ca_2 * D_0 + k_T_off * D_1 + k_0_on * T_0 + (-k_0_off) * D_0
  d(D_1)/dtime = k_T_on * Ca_2 * D_0 + (-k_T_off) * D_1 + k_0_on * Ca_T_2 + (-k_0_off) * D_1 + (-k_T_on) * Ca_2 * D_1 + k_T_off * D_2
  d(D_2)/dtime = k_T_on * Ca_2 * D_1 + (-k_T_off) * D_2 + k_Ca_on * Ca_CaT2 + (-k_Ca_off) * D_2 + (-f_o) * D_2 + f_p * A_1 + g_o * A_2
  d(A_1)/dtime = f_o * D_2 + (-f_p) * A_1 + h_p * A_2 + (-h_o) * A_1
  d(A_2)/dtime = (-h_p) * A_2 + h_o * A_1 + (-g_o) * A_2
  d(P)/dtime = 0.001 / 1 * (h_o * A_1 - h_p * A_2) + (-1) * b_p * P + (-1) * k_p * (P - P_SR) / V_2
  d(P_SR)/dtime = k_p * (P - P_SR) / V_SR2 - 1 * (A_p * (P_SR * 0.001 / 1 * Ca_SR2 - PP) * Piecewise_Val_1 * 0.001 / 1 * P_SR * Ca_SR2 - B_p * P_C_SR * (PP - P_SR * 0.001 / 1 * Ca_SR2) * Piecewise_Val_2)
  d(P_C_SR)/dtime = 1 * (A_p * (P_SR * 0.001 / 1 * Ca_SR2 - PP) * Piecewise_Val_1 * 0.001 / 1 * P_SR * Ca_SR2 - B_p * P_C_SR * (PP - P_SR * 0.001 / 1 * Ca_SR2) * Piecewise_Val_2)

This is Fast_Twitch (CellML model).

Publication: PMID 18080210

excitation-contraction coupling
This cellML model is known to run in PCEnv (0.4), COR and JSim to to recreate the published results. The units have been checked and they are consistent in as much as they are known to be equivalent. This particular version of the CellML model represents fast twitch muscle.
Fixed the units such that the model now runs in JSIM without the programme having to carry out any unit modifications.